MNXR194895: reaction in the MetaNetX namespace

Reaction: alpha-maltotriose + MdxE = MdxE-ligand complex
Not balanced or not checked.
Compounds:
- alpha-maltotriose (MNXM1104527; chebi:27931), C18H32O16, charge 0, SMILES OC[C@H]1O[C@H](O[C@H]2[C@H](O)[C@@H](O)[C@@H](O[C@H]3[C@H](O)[C@@H](O)[C@@H](O)O[C@@H]3CO)O[C@@H]2CO)[C@H](O)[C@@H](O)[C@@H]1O
- MdxE (MNXM1137264; sabiorkM:31586)
- MdxE-ligand complex (MNXM1137263; sabiorkM:31585)

The same reaction in each source database:
- SABIO-RK 15453: Maltotriose + MdxE = MdxE-ligand complex
